A human signalling or metabolic network element (an asterisk marks a variant)

## Definition
MLL-ENL => (MEIS1,HOXA9,HOXA10,HOXA11,SIX1,SIX4,EYA1,CDKN2C,HPGD,GRIA3,FUT8)

## Steps
(1) MLL-ENL (KMT2A*, MLLT1*) induces expression of (MEIS1,HOXA9,HOXA10,HOXA11,SIX1,SIX4,EYA1,CDKN2C,HPGD,GRIA3,FUT8).

## Variants
* 4297v2 (MLL-ENL)  MLL-ENL fusion
* 4298v1 (MLL-ENL)  MLL-ENL fusion

## Genes
* KMT2A; lysine methyltransferase 2A (GeneID 4297)
* MLLT1; MLLT1, super elongation complex subunit (GeneID 4298)
* MEIS1; Meis homeobox 1 (GeneID 4211)
* HOXA9; homeobox A9 (GeneID 3205)
* HOXA10; homeobox A10 (GeneID 3206)
* HOXA11; homeobox A11 (GeneID 3207)
* SIX1; SIX homeobox 1 (GeneID 6495)
* SIX4; SIX homeobox 4 (GeneID 51804)
* EYA1; EYA transcriptional coactivator and phosphatase 1 (GeneID 2138)
* CDKN2C; cyclin dependent kinase inhibitor 2C (GeneID 1031)
* HPGD; hydroxyprostaglandin dehydrogenase 15-(NAD) (GeneID 3248)
* GRIA3; glutamate ionotropic receptor AMPA type subunit 3 (GeneID 2892)
* FUT8; fucosyltransferase 8 (GeneID 2530)

Name of this network: MLL-ENL fusion to transcriptional activation
KEGG network element N00120, Homo sapiens
Type: Variant

## Network maps
* Transcription (cancer) (nt06240)

## Diseases
* T-cell acute lymphoblastic leukemia (H00002)

## References
* Wang QF et al. MLL fusion proteins preferentially regulate a subset of wild-type MLL target genes in the leukemic genome. Blood 117:6895-905 (2011) PMID:21518926
* Zeisig BB et al. Hoxa9 and Meis1 are key targets for MLL-ENL-mediated cellular immortalization. Mol Cell Biol 24:617-28 (2004) PMID:14701735
* Horstmann M et al. MLL/ENL fusion in congenital acute lymphoblastic leukemia with a unique t(11;18;19). Cancer Genet Cytogenet 88:103-9 (1996) PMID:8640717
